EC 3.2.1.73: licheninase (BRENDA) (part 14 of 15)
Reaction: beta-D-glucopyranosyl-(1-3)-beta-D-glucopyranosyl-(1-3)-beta-D-glucopyranosyl-(1-4)-beta-D-glucopyranosyl-(1-3)-beta-D-glucopyranose + 4 H2O = 5 beta-D-glucopyranose

Purification:
- 3.1fold to homogeneity by ammonium sulfate fractionation, dialysis and anion exchange chromatography, followed by hydrophobic interaction chromatography; Malbranchea cinnamomea [Yang 2014]
- affinity chromatography of epoxy-activated sepharose 6B and ultrafiltration technique; Bacillus subtilis [Apiraksakorn 2008]
- by ammonium sulfate precipitation and two steps of ion-exchange chromatographies. Purified 122.5fold with an apparent homogeneity and a recovery yield of 8.9%; Paecilomyces sp. (in: Eurotiomycetes) [Yang 2008]
- by gel filtration and ultrafiltration; Synechocystis sp. PCC 6803 [Fukamizo 2008]
- DEAE Sephadex A50 column chromatography and Sephacryl S-200 gel filtration; Thermomonospora sp. [Anish 2007]
- DEAE-Sepharose CL-6B column chromatography; Aspergillus niger [Chen 2006]
- GSTrap FF column chromatography and HiTrap Benzamidine FF column chromatography; Secale cereale [Yaish 2006]
- Hi-Trap Q column chromatography and CHT-II column chromatography; Paenibacillus sp. X4 [Baek 2017]
- immobilized metal ion affinity chromatography, gel filtration, anion exchange chromatography; Acetivibrio thermocellus [Taylor 2005]
- mutants purified on Ni-NTA affinity column, more than 95% purity; Fibrobacter succinogenes [Tsai 2008a]
- native enzyme 37fold from strain YC-9 by ammonium sulfate precipitation, anion exchange chromatography, and gel filtration, recombinant enzyme from Escherichia coli strain BL21 (DE3) cell culture supernatant by ammonium sulfate precipitation, anion exchange chromatography, and gel filtration; Bacillus altitudinis [Mao 2013]
- native enzyme 6.8fold by ammonium sulfate fractionation and two different steps of anion exchange chromatography, to homogeneity; Rhizomucor miehei [Tang 2012]
- native enzyme by 16fold ammonium sulfate fractionation, combined cation and anion exchange chromatography, and another anion exchange chromatography; Laetiporus sulphureus [Hong 2009]
- native extracellular enzyme 0.63fold from cell-free culture supernatant by heat treatment at 50°C for 10 min, anion exchange chromatography, lyophilization, and gel filtration to homogeneity; Penicillium sp. 'occitanis' [Chaari 2014]
- native extracellular enzyme 14.24fold from culture supernatant by ultrafiltration and gel filtration to homogeneity; Aspergillus niger [Elgharbi 2013]
- native extracellular enzyme from cell culture supernatant 7.3fold to homogeneity by ammonium sulfate fractionation, and anion exchange and hydrophobic interaction chromatography; Thermoascus aurantiacus [Yan 2018]
- native extracellular isozymes EG1 and EG2 0.24fold and 11.6fold, respectively, from cell-free culture supernatant by dialysis and concentration with PEG 400, followed by anion exchange chromatography and gel filtration, both isozymes to homogeneity; Bacillus licheniformis [Chaari 2012]
- Ni-IDA Sepharose resin column chromatography; Paenibacillus barengoltzii [Zhang 2017]
- Ni-NTA agarose column chromatography; Bacillus subtilis [Fu 2008]
- Ni-NTA column chromatography; Bacillus tequilensis [Niu 2016b]
- Ni-NTA His Bind resin column chromatography; Bacillus licheniformis [Teng 2006]
- on Ni-NTA affinity column; Fibrobacter succinogenes [Lin 2009]
- parental enzymes and hybrid enzymes containing 16, 36, 78, or 152 amino acid N-terminal sequence derived from Bacillus amyloliquefaciens 1,3-1,4-beta-D-glucan glucanohydrolase followed by a C-terminal segment derived from Bacillus macerans 1,3-1,4-beta-D-glucan glucanohydrolase; Bacillus amyloliquefaciens, Paenibacillus macerans [Olsen 1991]
- parental enzymes, hybrid beta-glucanase enzyme H1 which contains the 107 amino-terminal residues of mature Bacillus amyloliquefaciens beta-glucanase and the 107 carboxyl-terminal amino acid residues of Bacillus beta-glucanase and hybrid enzyme H2 which consists of the 105 amino-terminal residues from the Bacillus macerans enzyme and the carboxyl-terminal 107 amino acids from Bacillus amyloliquefaciens; Bacillus amyloliquefaciens, Paenibacillus macerans [Borriss 1989]
- Q-Sepharose FF column twice, Ni-NTA affinity column for the Escherichia coli protein, Q-Sepharose FF column for the Pichia pastoris protein; Fibrobacter succinogenes [Wen 2005]
- recombinant enzyme; Orpinomyces sp. [Chen 1997]
- recombinant enzyme from Escherichia coli; Neocallimastix patriciarum [Hung 2012]
- recombinant enzyme from Escherichia coli strain C43(DE3), the signal peptide is cleaved; uncultured microorganism [Kim 2014]
- recombinant GST-tagged EGL1 from Escherichia coli by glutathione affinity chromatography, the tag is cleaved off by thrombin, followed by benzamidine resin chromatography; Oryza sativa Japonica Group [Akiyama 2009]
- recombinant GST-tagged EGL2 from Escherichia coli by glutathione affinity chromatography, the tag is cleaved off by thrombin, followed by benzamidine resin chromatography; Oryza sativa [Akiyama 2009]
- recombinant His-tagged enzyme 2.5fold from Escherichia coli strain BL21(DE3) by nickel affinity chromatography; Paenibacillus sp. [Cheng 2014b]
- recombinant His-tagged enzyme from Escherichia coli strain BL21 by nickel affinity chromatography to homogeneity; Bacillus sp. (in: Bacteria) [Kim 2013]
- recombinant His-tagged enzyme from Escherichia coli strain BL21(DE3) by dialysis, ultrafiltration, and nickel affinity chromatography; Bacillus tequilensis [Wang 2014]
- recombinant His-tagged enzyme from Escherichia coli strain BL21(DE3) by nickel affinity chromatography and gel filtration; Bacillus amyloliquefaciens [Niu 2014]
- recombinant His-tagged enzyme from Escherichia coli strain BL21(DE3) by nickel affinity chromatography and ultrafiltration; uncultured Paecilomyces [Ali 2019]
- recombinant His-tagged enzyme from Escherichia coli strain BL21(DE3) by nickel affinity chromatography to homogeneity; Bacillus subtilis [Masilamani 2013]
- recombinant His-tagged isolated catalytic domain of the enzyme from Escherichia coli strain BL21trxB(DE3) by nickel affinity chromatography and dialysis, tag cleavage by factor Xa digestion, and removal of the tag by another step of nickel affinity chromatography; Acetivibrio thermocellus [Zhang 2014]
- recombinant His-tagged wild-type and mutant enzymes from Escherichia coli strain BL21(DE3); Paecilomyces sp. 'thermophila' [Jia 2012]
- recombinant His-tagged wild-type and mutant enzymes from Escherichia coli strain BL21(DE3) by nickel affinity chromatography; Fibrobacter succinogenes [Liu 2012]
- recombinant His-tagged wild-type and mutant enzymes from Escherichia coli strain BL21(DE3) by nickel affinity chromatography, dialysis, tag cleavage and again nickel affinity chromatography, recombinant extracellular wild-type and mutants V18Y, W203Y, and V18Y/W203Y enzymes from Pichia pastoris cell culture supernatant by dialysis and anion exchange chromatography; Fibrobacter succinogenes [Huang 2012]
- recombinant His-tagged wild-type and mutant enzymes from Escherichia coli strain BL21(DE3) by nickel affinity chromatography, ultrafiltration, and gel filtration; Zobellia galactanivorans [Labourel 2014]
- recombinant mutant chimeric laccase/beta-1,3-1,4-glucanase enzyme from Escherichia coli by nickel affinity chromatography and ultrafiltration; Bacillus subtilis [Furtado 2013]
- recombinant N-terminally His-tagged linear and circular enzymes from Escherichia coli strains BL21(DE3) or JM109(DE3) by nickel affinity chromatography; Bacillus licheniformis [van Lieshout 2012]
- recombinant protein; Paenibacillus barengoltzii [Zhang 2017]
- Sephadex G-100 gel filtration; Trichoderma koningii [Wang 2007]
- SP-Sepharose column chromatography and Sephacryl S-100 gel filtration; Rhizopus microsporus [Celestino 2006]
- the cloned protein from the recombinant strain BL21/pET21a-RuCelA is purified using Ni-NTA resin; uncultured microorganism [Chang 2011]
- wild type and mutant enzymes W101F, W101Y, E103D, E103Q, D105N, D105K, E107D, E107Q, and E107H; Paenibacillus macerans [Hahn 1995a]

Renaturation:
- recombinant enzyme from inclusion bodies by denaturing and dialysis against Tris 10 mM, TCEP 0.1 mM, 0.05 mM EDTA, and 0.06% v/v N-lauroylsarcosine, pH 8.0, and protein refolding in 50 mM Tris, 12.5 mM cyclodextrin, and 1 mM EDTA, pH 7.5 by dialysis; Aspergillus fumigatus [Bernardi 2018]

Application:
- application of lichenases is attractive and promising for biocatalytic conversion of biomass, in particular, in the areas of their biotechnological application, such as brewing industry, animal feed manufacture, and biofuel production; Ruminococcus albus, Bacillus altitudinis, Bacillus amyloliquefaciens, Brevibacillus brevis, Niallia circulans, Bacillus licheniformis, Bacillus velezensis, Bacillus sp. A3, Bacillus sp. N137, Bacillus sp. SJ-10, Bacillus pumilus, Bacillus subtilis, Bacillus tequilensis, Fibrobacter succinogenes, Paenibacillus barengoltzii, Paenibacillus macerans, Paenibacillus polymyxa, Rhodothermus marinus [Goldenkova-Pavlova 2018]
- application of lichenases is attractive and promising for biocatalytic conversion of biomass, in particular, in the areas of their biotechnological application, such as brewing industry, animal feed manufacture, and biofuel/bioethanol production; Acetivibrio thermocellus, Paenibacillus barcinonensis [Goldenkova-Pavlova 2018]
- the alkaline beta-1,3-1,4-glucanase may have potential in industrial applications, such as detergent, paper and pulp industries; Malbranchea cinnamomea [Yang 2014]
- upon addition to a commercial cellulase cocktail, Af-EGL7 significantly improves sugarcane exploded bagasse (SEB) saccharification, which suggests that enzyme Af-EGL7 has great potential to hydrolyze complex biomass. Af-EGL7 is a promising candidate to enhance enzyme cocktails used in biorefineries such as consolidated bioprocessing; Aspergillus fumigatus [Bernardi 2018]
- agriculture (1,3-1,4-beta-D-glucanase are widely used as a feed additive to help non-ruminant animals digest plant fibers, with potential in increasing nutrition turnover rate and reducing sanitary problems); Fibrobacter succinogenes [Huang 2012]
- agriculture (overexpression of barley (1->3,1->4)-beta-glucanase isoenzyme EII under the control of a promoter of barley D-Hordein gene Hor3-1 in barley cultivar Golden Promise. The T2 generation of transgenic lines shows increased activity of glucanase in grains. Total beta-glucan content is reduced by more than 95.73% in transgenic grains compared with the wild-type control. Overexpression leads to an increase in 1000-grain weight, which might be due to elevated amounts of starch in the grain); Hordeum vulgare [Han 2017]
- analysis (assay procedure for the measurement of beta-glucanase and lichenase in crude enzyme extracts. Substrate 4,6-O-benzylidene-2-chloro-4-nitrophenyl-beta-3'-cellotriosyl-beta-glucopyranoside is a more generally applicable reagent. Standard curves allow the assay absorbance response to be directly converted to beta-glucanase/lichenase activity on barley beta-glucan. Manual and automated assay formats aloow the analysis of beta-glucanase in malt flour and lichenase enzyme extracts and the assays are repeatable); Bacillus sp. (in: Bacteria) [Mangan 2016]
- analysis (the enzyme is used for oligosaccharide profiling of mixed-linkage glucan, beta-1,3-1,4-glucan, a characteristic hemicellulose in primary cell walls of grasses, that adsorps onto microcrystalline cellulose in a slow, irreversible, and temperature-dependent manner. The binding of the oligomer is reduced if the cellulose samples are first treated with certain cell wall polysaccharides, such as xyloglucan and glucuronoarabinoxylan); Bacillus subtilis [Kiemle 2014]
- biofuel production (RuCelA can produce xylo-oligosaccharides and cell-oligosaccharides in the continuous saccharification of pretreated rice straw, which can be further degraded into fermentable sugars. Therefor, the bifunctional RuCelA distinguishes itself as an ideal candidate for industrial application); uncultured microorganism [Chang 2011]
- brewing (the enzyme is a candidate for the production of beta-gluco-oligosaccharides and in brewing industry); Paenibacillus barengoltzii [Zhang 2017]
- degradation (fermentation capacity of recombinant Bacillus subtilis expressing mutant K20S/N31C/S40E/S43E/E46P/P102C/K117S/N125C/K165S/T187C/H205P reaches 242.02 U ml/h. The addition of the mutant protein in Congress mashing significantly reduces the filtration time and viscosity of mash by 29.7% and 12.3%, respectively); Bacillus tequilensis [Niu 2018]
- degradation (hydrolysis of insoluble wheat arabinoxylan using different endoxylanases in combination with arabinofuranosidase Araf51A. The optimized combination is endoxylanases XynZ/Xyn11A/Araf51A with a loading ratio of 2:2:1, and the value of degree of synergy increases with the increase of Araf51A proportion in the enzyme mixture. Both free and enzymes immobilizedon commercial magnetic nanoparticles show a similar conversion to reducing sugars after hydrolysis for 48 h. After 10 cycles, approximately 20% of the initial enzymatic activity of both the individual or mixture of immobilized enzymes is retained, with 5.5fold increase in the production of sugars. A sustainable synergism between immobilized arabinofuranosidase and immobilized endoxylanases in the hydrolysis of arabinoxylan is observed); Acetivibrio thermocellus [Jia 2016]
- degradation (the saccharification of untreated reed and rice straw powders by commercial enzymes (Celluclast 1.5 L and Novozym 188) is increased by 10.4 and 4.8%, respectively, by the addition of BGlc8H. In the presence of Ca2+ and BGlc8H, the saccharification of the pretreated reed and rice straw powders by the commercial enzymes is increased by 18.5 and 11.7%, respectively); Paenibacillus sp. [Kim 2015]
- food industry (enzyme can promote mashing with a reduced filtration time (14.0%) and viscosity (3.4%)); Paenibacillus barengoltzii [Zhang 2017]
- food industry (exogenous 1,3-1,4-beta-glucanases but not 1,4-beta-glucanases (EC 3.2.1.4) are obligatory enzymes to improve the nutritive value of barley-based diets for broilers. Enzyme is completely resistant to proteolytic inactivation after a 30 min incubation with pancreatic proteases); Acetivibrio thermocellus [Fernandes 2016]
- food industry (the addition of mutant K20S/N31c/S40E/S43E/E46P/P102C/K117S/N125C/K165S/T187C/H205P in congress mashing decreases the filtration time and viscosity by 21.3 and 9.6 %, respectively); Bacillus tequilensis [Niu 2017]
- food industry (the enzyme is a good candidate in the malting and brewing industry reducing the filtration time and viscosity of mash from barley grains, overview); Penicillium sp. 'occitanis' [Chaari 2014]
- food industry (the enzyme is considered as a candidate for application particularly in the animal feed industry); Aspergillus niger [Elgharbi 2013]
- food industry (the enzyme is used for production and processing of alcoholic beverages); Bacillus subtilis [Goldenkova-Pavlova 2018]
- food industry (the enzyme is used for production of oligomers as prebiotics); Paenibacillus barcinonensis [Goldenkova-Pavlova 2018]
- food industry (the secretively produced beta-1,3-1,4-glucanase shows excellent thermostability up to 80°C and a wide pH range from pH 4 to pH 11 and has a potential in the food and animal feed applications); Acetivibrio thermocellus [Luo 2014]
- food industry (the thermostable enzyme can be useful in mashing at 72°C of brewing processes); Bacillus tequilensis [Wang 2014]
- industry (properties make the enzyme highly suitable for industrial applications); Paecilomyces sp. (in: Eurotiomycetes) [Yang 2008]
- medicine (recombinant PpBglu5A has antifungal activity and can inhibit the growth of Candidia albicans and may be useful as an antifungal agent); Paenibacillus polymyxa [Yuan 2020]
- nutrition (the enzyme is able to reduce both the viscosity of the brewer mash and the filtration time, indicating its potential value for the brewing industry); Rhizopus microsporus [Celestino 2006]
- synthesis (analysis of fermentation conditions for beta-1,3-1,4-glucanase production under solid-state fermentation. Under the optimized fermentation conditions, viz. oatmeal as sole carbon source, 5% (w/w) peptone as sole nitrogen source, initial moisture of 80% (w/w), initial culture pH of 5.0, incubation temperature of 50°C and incubation time of 6 days, the highest beta-1,3-1,4-glucanase activity of 20025 U/g dry substrate is achieved. The addition of the purified beta-1,3-1,4-glucanase in mash obviously reduces its filtration time (24.6%) and viscosity (2.61%)); Rhizomucor miehei [Yang 2015]
- synthesis (construction of a fusion gene, encoding beta-1,3-1,4-glucanase both from Bacillus amyloliquefaciens and Clostridium thermocellum, via end-to-end fusion and expression in Escherichia coli. The catalytic efficiency of the fusion enzyme for oat beta-glucan is 2.7- and 20fold higher than that of the parental Bacillus amyloliquefaciens and Clostridium thermocellum enzymes, respectively, and the fusion enzyme can retain more than 50% of activity following incubation at 80°C for 30 min, whereas the residual activities of Bacillus amyloliquefaciens and Clostridium thermocellum enzymes are both less than 30%); Bacillus amyloliquefaciens, Acetivibrio thermocellus [Sun 2011]
- synthesis (expression of mutant K20S/N31C/S40E/S43E/E46P/P102C/K117S/N125C/K165S/T187C/H205P in Bacillus subtilis to maximal extracellular activity of 4840.4 U/ml); Bacillus tequilensis [Niu 2018]
- synthesis (immobilization of enzyme on porous silica using glutaraldehyde. Enzyme activity decreases sharply at high concentrations of glutaraldehyde. Immobilized protein is stable over a wide range of pH and can be stored long term at 4°C. After 10 cycles, the enzyme retains 42% of its initial catalytic activity); Bacillus sp. SJ-10 [Cho 2018]
- synthesis (over-expression in Pichia pastoris, with a yield of about 1000 U/ml in a 3.7 l fermentor); Bispora sp. [Luo 2010]
- synthesis (the enzyme can be used in the production of anti-hypercholesterolemic agents); Niallia circulans [Goldenkova-Pavlova 2018]
- synthesis (the unusually resistance against inactivation by heat, ethanol or ionic detergents makes the enzyme highly suitable for industrial application in the mashing process of beer brewing); Acetivibrio thermocellus [Schimming 1991]
- synthesis (upon expression in Pichia pastoirs as active extracellular beta-1,3-1,4-glucanase, the recombinant protein is secreted predominantly into the medium and comprises up to 85% of the total extracellular proteins and reaches a protein concentration of 9.1 g/l with an activity of 55,300 U/ml in 5-l fermentor culture); Paecilomyces sp. 'thermophila' [Hua 2010]

References:
[Borriss 1989] Borriss, R.; Olsen, O.; Thomsen, K.K.; von Wettstein, D. Hybrid Bacillus endo-(1-3,1-4)-beta-glucanases: construction of recombinant genes and molecular properties of the gene products (1989), Carlsberg Res. Commun., 54, 41-54.
[Chen 1997] Chen, H.; Li, X.L.; Ljungdahl, L.G. Sequencing of a 1,3-1,4-beta-D-glucanase (lichenase) from the anaerobic fungus Orpinomyces strain PC-2: properties of the enzyme expressed in Escherichia coli and evidence that the gene has a bacterial origin (1997), J. Bacteriol., 179, 6028-6034.
[Hahn 1995a] Hahn, M.; Olsen, O.; Politz, O.; Borriss, R.; Heinemann, U. Crystal structure and site-directed mutagenesis of Bacillus macerans endo-1,3-1,4-beta-glucanase (1995), J. Biol. Chem., 270, 3081-3088.
[Olsen 1991] Olsen, O.; Borrisss, R.; Simon, O.; Thomsen, K.K. Hybrid Bacillus (1-3,1-4)-beta-glucanases: engineering thermostable enzymes by construction of hybrid genes (1991), Mol. Gen. Genet., 225, 177-185.
[Schimming 1991] Schimming, S.; Schwarz, W.H.; Staudenbauer, W.L. Properties of a thermoactive beta-1,3-1,4-glucanase (lichenase) from Clostridium thermocellum expressed in Escherichia coli (1991), Biochem. Biophys. Res. Commun., 177, 447-452.
[Wen 2005] Wen, T.N.; Chen, J.L.; Lee, S.H.; Yang, N.S.; Shyur, L.F. A truncated Fibrobacter succinogenes 1,3-1,4-beta-D-glucanase with improved enzymatic activity and thermotolerance (2005), Biochemistry, 44, 9197-9205.
[Taylor 2005] Taylor, E.J.; Goyal, A.; Guerreiro, C.I.; Prates, J.A.; Money, V.A.; Ferry, N.; Morland, C.; Planas, A.; Macdonald, J.A.; Stick, R.V.; Gilbert, H.J.; Fontes, C.M.; Davies, G.J. How family 26 glycoside hydrolases orchestrate catalysis on different polysaccharides: structure and activity of a Clostridium thermocellum lichenase, CtLic26A (2005), J. Biol. Chem., 280, 32761-32767.
[Teng 2006] Teng, D.; Wang, J.H.; Fan, Y.; Yang, Y.L.; Tian, Z.G.; Luo, J.; Yang, G.P.; Zhang, F. Cloning of beta-1,3-1,4-glucanase gene from Bacillus licheniformis EGW039 (CGMCC 0635) and its expression in Escherichia coli BL21 (DE3) (2006), Appl. Microbiol. Biotechnol., 72, 705-712.
[Anish 2007] Anish, R.; Rao, M. Biochemical characterization of a novel beta-1-3, 1-4 glucan 4-glucanohydrolase from Thermomonospora sp. having a single active site for lichenan and xylan (2007), Biochimie, 89, 1489-1497.
[Celestino 2006] Celestino, K.R.; Cunha, R.B.; Felix, C.R. Characterization of a beta-glucanase produced by Rhizopus microsporus var. microsporus, and its potential for application in the brewing industry (2006), BMC Biochem., 7, 23.
[Fu 2008] Fu, L.L.; Xu, Z.R.; Shuai, J.B.; Hu, C.X.; Dai, W.; Li, W.F. High-level secretion of a chimeric thermostable lichenase from Bacillus subtilis by screening of site-mutated signal peptides with structural alterations (2008), Curr. Microbiol., 56, 287-292.
[Wang 2007] Wang, J.; Ruan, H.; Zhang, H.; Zhang, Q.; Zhang, H.; He, G.; Shen, S. Characterization of a thermostable and acidic-tolerable beta-glucanase from aerobic fungi Trichoderma koningii ZJU-T (2007), J. Food Sci., 72, C452-C456.
[Chen 2006] Chen, H.; Yan, X.; Liu, X.; Wang, M.; Huang, H.; Jia, X.; Wang, J. Purification and characterization of novel bifunctional xylanase, XynIII, isolated from Aspergillus niger A-25 (2006), J. Microbiol. Biotechnol., 16, 1132-1138.
[Yaish 2006] Yaish, M.W.; Doxey, A.C.; McConkey, B.J.; Moffatt, B.A.; Griffith, M. Cold-active winter rye glucanases with ice-binding capacity (2006), Plant Physiol., 141, 1459-1472.
[Tsai 2008a] Tsai, L.C.; Huang, H.C.; Hsiao, C.H.; Chiang, Y.N.; Shyur, L.F.; Lin, Y.S.; Lee, S.H. Mutational and structural studies of the active-site residues in truncated Fibrobacter succinogenes1,3-1,4-beta-D-glucanase (2008), Acta Crystallogr. Sect. D, 64, 1259-1266.
[Apiraksakorn 2008] Apiraksakorn, J.; Nitisinprasert, S.; Levin, R.E. Grass degrading beta-1,3-1,4-D-glucanases from Bacillus subtilis GN156: purification and characterization of glucanase J1 and pJ2 possessing extremely acidic pI (2008), Appl. Biochem. Biotechnol., 149, 53-66.
[Fukamizo 2008] Fukamizo, T.; Hayashi, K.; Tamoi, M.; Fujimura, Y.; Kurotaki, H.; Kulminskaya, A.; Kitaoka, M. Enzymatic hydrolysis of 1,3-1,4-beta-glucosyl oligosaccharides by 1,3-1,4-beta-glucanase from Synechocystis PCC6803: a comparison with assays using polymer and chromophoric oligosaccharide substrates (2008), Arch. Biochem. Biophys., 478, 187-194.
[Lin 2009] Lin, Y.S.; Tsai, L.C.; Lee, S.H.; Yuan, H.S.; Shyur, L.F. Structural and catalytic roles of residues located in beta13 strand and the following beta - turn loop in Fibrobacter succinogenes 1,3-1,4-beta-D-glucanase (2009), Biochim. Biophys. Acta, 1790, 231-239.
[Yang 2008] Yang, S.; Qiaojuan, Y.; Jiang, Z.; Fan, G.; Wang, L. Biochemical characterization of a novel thermostable beta-1,3-1,4-glucanase (lichenase) from Paecilomyces thermophila (2008), J. Agric. Food Chem., 56, 5345-5351.
[Luo 2010] Luo, H.; Yang, J.; Yang, P.; Li, J.; Huang, H.; Shi, P.; Bai, Y.; Wang, Y.; Fan, Y.; Yao, B. Gene cloning and expression of a new acidic family 7 endo-beta-1,3-1,4-glucanase from the acidophilic fungus Bispora sp. MEY-1 (2010), Appl. Microbiol. Biotechnol., 85, 1015-1023.
[Hong 2009] Hong, M.R.; Kim, Y.S.; Joo, A.R.; Lee, J.K.; Kim, Y.S.; Oh, D.K. Purification and characterization of a thermostable beta-1,3-1,4-glucanase from Laetiporus sulphureus var. miniatus (2009), J. Microbiol. Biotechnol., 19, 818-822.
[Akiyama 2009] Akiyama, T.; Jin, S.; Yoshida, M.; Hoshino, T.; Opassiri, R.; Ketudat Cairns, J.R. Expression of an endo-(1,3;1,4)-beta-glucanase in response to wounding, methyl jasmonate, abscisic acid and ethephon in rice seedlings (2009), J. Plant Physiol., 166, 1814-1825.
[Hua 2010] Hua, C.; Yan, Q.; Jiang, Z.; Li, Y.; Katrolia, P. High-level expression of a specific beta-1,3-1,4-glucanase from the thermophilic fungus Paecilomyces thermophila in Pichia pastoris (2010), Appl. Microbiol. Biotechnol., 88, 509-518.
[Huang 2012] Huang, J.W.; Cheng, Y.S.; Ko, T.P.; Lin, C.Y.; Lai, H.L.; Chen, C.C.; Ma, Y.; Zheng, Y.; Huang, C.H.; Zou, P.; Liu, J.R.; Guo, R.T. Rational design to improve thermostability and specific activity of the truncated Fibrobacter succinogenes 1,3-1,4-beta-D-glucanase (2012), Appl. Microbiol. Biotechnol., 94, 111-121.
[Sun 2011] Sun, J.; Wang, H.; Lv, W.; Ma, C.; Lou, Z.; Dai, Y. Construction and characterization of a fusion beta-1,3-1,4-glucanase to improve hydrolytic activity and thermostability (2011), Biotechnol. Lett., 33, 2193-2199.
[Chang 2011] Chang, L.; Ding, M.; Bao, L.; Chen, Y.; Zhou, J.; Lu, H. Characterization of a bifunctional xylanase/endoglucanase from yak rumen microorganisms (2011), Appl. Microbiol. Biotechnol., 90, 1933-1942.
[Zhang 2014] Zhang, L.; Zhao, P.; Chen, C.C.; Huang, C.H.; Ko, T.P.; Zheng, Y.; Guo, R.T. Preliminary X-ray diffraction analysis of a thermophilic beta-1,3-1,4-glucanase from Clostridium thermocellum (2014), Acta Crystallogr. Sect. F, 70, 946-948.
[van Lieshout 2012] van Lieshout, J.F.; Perez Gutierrez, O.N.; Vroom, W.; Planas, A.; de Vos, W.M.; van der Oost, J.; Koutsopoulos, S. Thermal stabilization of an endoglucanase by cyclization (2012), Appl. Biochem. Biotechnol., 167, 2039-2053.
[Mao 2013] Mao, S.; Lu, Z.; Zhang, C.; Lu, F.; Bie, X. Purification, characterization, and heterologous expression of a thermostable beta-1,3-1,4-glucanase from Bacillus altitudinis YC-9 (2013), Appl. Biochem. Biotechnol., 169, 960-975.
[Luo 2014] Luo, Z.; Gao, Q.; Li, X.; Bao, J. Cloning of LicB from Clostridium thermocellum and its efficient secretive expression of thermostable beta-1,3-1,4-glucanase (2014), Appl. Biochem. Biotechnol., 173, 562-570.
[Wang 2014] Wang, J.; Niu, C.; Liu, X.; Chen, X.; Li, Q. Characterization of a new 1,3-1,4-beta-glucanase gene from Bacillus tequilensis CGX5-1 (2014), Appl. Biochem. Biotechnol., 173, 826-837.
[Hung 2012] Hung, Y.L.; Chen, H.J.; Liu, J.C.; Chen, Y.C. Catalytic efficiency diversification of duplicate beta-1,3-1,4-glucanases from Neocallimastix patriciarum J11 (2012), Appl. Environ. Microbiol., 78, 4294-4300.
[Masilamani 2013] Masilamani, R.; Sharma, O.P.; Muthuvel, S.K.; Natarajan, S. Cloning, expression of beta-1,3-1,4 glucanase from Bacillus subtilis SU40 and the effect of calcium ion on the stability of recombinant enzyme: in vitro and in silico analysis (2013), Bioinformation, 9, 958-962.
[Kiemle 2014] Kiemle, S.; Zhang, X.; Esker, A.; Toriz, G.; Gatenholm, P.; Cosgrove, D. Role of (1,3)(1,4)-beta-glucan in cell walls: interaction with cellulose (2014), Biomacromolecules, 15, 1727-1736.
[Kim 2013] Kim, Y.R.; Kim, E.Y.; Lee, J.M.; Kim, J.K.; Kong, I.S. Characterisation of a novel Bacillus sp. SJ-10 beta-1,3-1,4-glucanase isolated from jeotgal, a traditional Korean fermented fish (2013), Bioprocess Biosyst. Eng., 36, 721-727.
[Niu 2014] Niu, C.; Zhu, L.; Wang, J.; Li, Q. Simultaneous enhanced catalytic activity and thermostability of a 1,3-1,4-beta-glucanase from Bacillus amyloliqueformis by chemical modification of lysine residues (2014), Biotechnol. Lett., 36, 2453-2460.
[Cheng 2014b] Cheng, R.; Xu, L.; Wang, S.; Wang, Y.; Zhang, J. Recombinant expression and characterization of an acid-, alkali- and salt-tolerant beta-1,3-1,4-glucanase from Paenibacillus sp. S09 (2014), Biotechnol. Lett., 36, 797-803.
[Elgharbi 2013] Elgharbi, F.; Hmida-Sayari, A.; Sahnoun, M.; Kammoun, R.; Jlaeil, L.; Hassairi, H.; Bejar, S. Purification and biochemical characterization of a novel thermostable lichenase from Aspergillus niger US368 (2013), Carbohydr. Polym., 98, 967-975.
[Tang 2012] Tang, Y.; Yang, S.; Yan, Q.; Zhou, P.; Cui, J.; Jiang, Z. Purification and characterization of a novel beta-1,3-1,4-glucanase (lichenase) from thermophilic Rhizomucor miehei with high specific activity and its gene sequence (2012), J. Agric. Food Chem., 60, 2354-2361.
[Labourel 2014] Labourel, A.; Jam, M.; Jeudy, A.; Hehemann, J.H.; Czjzek, M.; Michel, G. The beta-glucanase ZgLamA from Zobellia galactanivorans evolved a bent active site adapted for efficient degradation of algal laminarin (2014), J. Biol. Chem., 289, 2027-2042.
[Jia 2012] Jia, H.; Li, Y.; Liu, Y.; Yan, Q.; Yang, S.; Jiang, Z. Engineering a thermostable beta-1,3-1,4-glucanase from Paecilomyces thermophila to improve catalytic efficiency at acidic pH (2012), J. Biotechnol., 159, 50-55.
[Yang 2014] Yang, S.; Xiong, H.; Yan, Q.; Yang, H.; Jiang, Z. Purification and characterization of a novel alkaline beta-1,3-1,4-glucanase (lichenase) from thermophilic fungus Malbranchea cinnamomea (2014), J. Ind. Microbiol. Biotechnol., 41, 1487-1495.
[Kim 2014] Kim, S.Y.; Oh, D.B.; Kwon, O. Characterization of a lichenase isolated from soil metagenome (2014), J. Microbiol. Biotechnol., 24, 1699-1706.
[Chaari 2012] Chaari, F.; Bhiri, F.; Blibech, M.; Maktouf, S.; Ellouz-Chaabouni, S.; Ellouz-Ghorbel, R. Potential application of two thermostable lichenases from a newly isolated Bacillus licheniformis UEB CF: purification and characterization (2012), Process Biochem., 47, 509-516.
[Chaari 2014] Chaari, F.; Belghith-Fendri, L.; Blibech, M.; Driss, D.; Ellouzi, S.; Sameh, M.; Ellouz-Chaabouni, S. Biochemical characterization of a lichenase from Penicillium occitanis Pol6 and its potential application in the brewing industry (2014), Process Biochem., 49, 1040-1046.
[Liu 2012] Liu, W.; Lin, Y.; Jeng, W.; Chen, J.; Wang, A.; Shyur, L. Engineering of dual-functional hybrid glucanases (2012), Protein Eng. Des. Sel., 25, 771-780.
[Furtado 2013] Furtado, G.; Ribeiro, L.; Lourenzoni, M.; Ward, R. A designed bifunctional laccase/beta-1,3-1,4-glucanase enzyme shows synergistic sugar release from milled sugarcane bagasse (2013), Protein Eng. Des. Sel., 26, 15-23.
[Jia 2016] Jia, L.; Budinova, G.; Takasugi, Y.; Noda, S.; Tanaka, T.; Ichinose, H.; Goto, M.; Kamiya, N. Synergistic degradation of arabinoxylan by free and immobilized xylanases and arabinofuranosidase (2016), Biochem. Eng. J., 114, 268-275.
[Mangan 2016] Mangan, D.; Liadova, A.; Ivory, R.; McCleary, B.V. Novel approaches to the automated assay of beta-glucanase and lichenase activity (2016), Carbohydr. Res., 435, 162-172.
[Yang 2015] Yang, S.; Xiong, H.; Yang, H.; Yan, Q.; Jiang, Z. High-level production of beta-1,3-1,4-glucanase by Rhizomucor miehei under solid-state fermentation and its potential application in the brewing industry (2015), J. Appl. Microbiol., 118, 84-91.
[Kim 2015] Kim, D.; Kim, H.; Jeong, Y.; Na, H.; Cha, Y.; Koo, B.; Kim, J.; Yun, H.; Lee, J.; Kim, H. Enhanced saccharification of reed and rice straws by the addition of beta-1,3-1,4-glucanase with broad substrate specificity and calcium ion (2015), J. Korean Soc. Appl. Biol. Chem., 58, 29-33.
[Han 2017] Han, N.; Na, C.; Chai, Y.; Chen, J.; Zhang, Z.; Bai, B.; Bian, H.; Zhang, Y.; Zhu, M. Over-expression of (1,3;1,4)-beta-D-glucanase isoenzyme EII gene results in decreased (1,3;1,4)-beta-D-glucan content and increased starch level in barley grains (2017), J. Sci. Food Agric., 97, 122-127.
[Fernandes 2016] Fernandes, V.; Costa, M.; Ribeiro, T.; Serrano, L.; Cardoso, V.; Santos, H.; Lordelo, M.; Ferreira, L.; Fontes, C. 1,3-1,4-beta-Glucanases and not 1,4-beta-glucanases improve the nutritive value of barley-based diets for broilers (2016), Anim. Feed Sci. Technol., 211, 153-163 .
[Baek 2017] Baek, S.C.; Ho, T.H.; Lee, H.W.; Jung, W.K.; Gang, H.S.; Kang, L.W.; Kim, H. Improvement of enzyme activity of beta-1,3-1,4-glucanase from Paenibacillus sp. X4 by error-prone PCR and structural insights of mutated residues (2017), Appl. Microbiol. Biotechnol., 101, 4073-4083 .
[Niu 2017] Niu, C.; Zhu, L.; Hill, A.; Alex Speers, R.; Li, Q. Construction of a highly thermostable 1,3-1,4-beta-glucanase by combinational mutagenesis and its potential application in the brewing industry (2017), Biotechnol. Lett., 39, 113-122 .
[Cho 2018] Cho, H.J.; Jang, W.J.; Moon, S.Y.; Lee, J.M.; Kim, J.H.; Han, H.S.; Kim, K.W.; Lee, B.J.; Kong, I.S. Immobilization of beta-1,3-1,4-glucanase from Bacillus sp. on porous silica for production of beta-glucooligosaccharides (2018), Enzyme Microb. Technol., 110, 30-37 .
[Zhang 2017] Zhang, B.; Liu, Y.; Yang, H.; Yan, Q.; Yang, S.; Jiang, Z.Q.; Li, S. Biochemical properties and application of a novel beta-1,3-1,4-glucanase from Paenibacillus barengoltzii (2017), Food Chem., 234, 68-75 .
[Niu 2018] Niu, C.; Liu, C.; Li, Y.; Zheng, F.; Wang, J.; Li, Q. Production of a thermostable 1,3-1,4-beta-glucanase mutant in Bacillus subtilis WB600 at a high fermentation capacity and its potential application in the brewing industry (2018), Int. J. Biol. Macromol., 107, 28-34 .
[Niu 2016b] Niu, C.; Zhu, L.; Xu, X.; Li, Q. Rational design of disulfide bonds increases thermostability of a mesophilic 1,3-1,4-beta-glucanase from Bacillus terquilensis (2016), PLoS ONE, 11, e0154036 .
[Goldenkova-Pavlova 2018] Goldenkova-Pavlova, I.V.; Tyurin, A.A.; Mustafaev, O.N. The features that distinguish lichenases from other polysaccharide-hydrolyzing enzymes and the relevance of lichenases for biotechnological applications (2018), Appl. Microbiol. Biotechnol., 102, 3951-3965 .
[Yan 2018] Yan, Q.; Yang, H.; Jiang, Z.; Liu, E.; Yang, S. A novel thermostable beta-1,3-1,4-glucanase from Thermoascus aurantiacus and its application in oligosaccharide production from oat bran (2018), Carbohydr. Res., 469, 31-37 .
[Ali 2019] Ali, B.; Yi, Z.; Fang, Y.; Chen, L.; He, K.; Liu, D.; Luo, H.; Zhao, D.; Zheng, J.; He, H.; Jin, Y.; Zhao, H. Characterization of a fungal thermostable endoglucanase from Chinese Nong-flavor daqu by metatranscriptomic method (2019), Int. J. Biol. Macromol., 121, 183-190 .
[Bernardi 2018] Bernardi, A.V.; de Gouvea, P.F.; Gerolamo, L.E.; Yonamine, D.K.; de Lourdes de Lima Balico, L.; Uyemura, S.A.; Dinamarco, T.M. Functional characterization of GH7 endo-1,4-beta-glucanase from Aspergillus fumigatus and its potential industrial application (2018), Protein Expr. Purif., 150, 1-11 .
[Yuan 2020] Yuan, Y.; Zhang, X.; Zhang, H.; Wang, W.; Zhao, X.; Gao, J.; Zhou, Y. Degradative GH5 beta-1,3-1,4-glucanase PpBglu5A for glucan in Paenibacillus polymyxa KF-1 (2020), Process Biochem., 98, 183-192.